Pathway figure: Huang-Pu-Tong-Qiao Formula Ameliorates the Hippocampus Apoptosis in Diabetic Cognitive Dysfunction Mice by Activating CREB/BDNF/TrkB Signaling Pathway
Paper: Huang-Pu-Tong-Qiao Formula Ameliorates the Hippocampus Apoptosis in Diabetic Cognitive Dysfunction Mice by Activating CREB/BDNF/TrkB Signaling Pathway. Shu Ye, et al. Evid Based Complement Alternat Med. 2021;2021:5514175. PMC8211510, F11
Candidate Homo sapiens genes, from OCR of the figure and alias matching: CREB1, CREB3, CREB5, CREB3L1, CREB3L2, CREB3L3, CREB3L4, CREM, ATF1, ATF2, BDNF, BDNF-AS, NTRK2, AKT1, AKT2, AKT3, BAX, BCL2

Caption: Presentation of mechanism for the neuroprotective role of HPTQ in DCD mice model. HPTQ could reduce the release of insulin, activate CREB/BDNF/TrkB signaling pathway, and inhibit mitochondria-related apoptosis signals Bax/Bcl-2 and caspase-3 pathway in the brain hippocampus.
